Organism: Buchnera aphidicola subsp. Acyrthosiphon pisum (strain 5A)

Sub-pathway: S-adenosylmethioninamine from S-adenosyl-L-methionine
Step 1 of 1: S-adenosylmethionine decarboxylase proenzyme, gene speD (BUAP5A_205), UniProt B8D907, EC 4.1.1.50
  S-adenosyl-L-methionine + H(+) = S-adenosyl 3-(methylsulfanyl)propylamine + CO2 [RHEA:15981]
  Cofactors: pyruvate
  Evidence for the pathway: by sequence model

Pathway: S-adenosylmethioninamine biosynthesis (amine and polyamine biosynthesis) in Buchnera aphidicola subsp. Acyrthosiphon pisum (strain 5A).
